One subsystem of iEC1349_Crooks, a genome-scale metabolic model of Escherichia coli ATCC 8739: 248 reactions and 26 genes (part 1 of 2).
The model file names no subsystems; reactions are grouped by the subsystem or pathway that their identifiers have in BiGG, VMH, KEGG or MetaCyc, so a group may be only a fragment of its pathway.

1. Acyl-(acyl carrier protein):phosphate acyltransferase (C12:0)
   Dodecanoyl-ACP (n-C12:0ACP) + H+ + Phosphate -> Acyl carrier protein + Dodecanoly-phosphate (n-C12:0)  (cytosol)
   Genes: ECOLC_RS13450 and ECOLC_RS13470

2. Acyl-phosphate:glycerol-3-phosphate acyltransferase (C12:0)
   Dodecanoly-phosphate (n-C12:0) + Glycerol 3-phosphate -> 1-dodecanoyl-sn-glycerol 3-phosphate + H+ + Phosphate  (cytosol)
   Genes: ECOLC_RS03390

3. 1-tetradecanoyl-sn-glycerol 3-phosphate O-acyltransferase (n-C12:0), EC 2.3.1.51
   1-dodecanoyl-sn-glycerol 3-phosphate + Dodecanoyl-ACP (n-C12:0ACP) -> Acyl carrier protein + 1,2-didodecanoyl-sn-glycerol 3-phosphate  (cytosol)
   Genes: ECOLC_RS03605

4. CDP-diacylglycerol synthetase (n-C12:0), EC 2.7.7.41
   CTP + H+ + 1,2-didodecanoyl-sn-glycerol 3-phosphate -> CDP-1,2-didodecanoylglycerol + Diphosphate  (cytosol)
   Genes: ECOLC_RS18730

5. Phosphatidylglycerol synthase (n-C12:0), EC 2.7.8.5
   CDP-1,2-didodecanoylglycerol + Glycerol 3-phosphate -> CMP + H+ + Phosphatidylglycerophosphate (didodecanoyl, n-C12:0)  (cytosol)
   Genes: ECOLC_RS09260

6. Phosphatidylglycerol phosphate phosphatase (n-C14:0), EC 3.1.3.27
   H2O + Phosphatidylglycerophosphate (didodecanoyl, n-C12:0) -> Phosphatidylglycerol (didodecanoyl, n-C12:0) + Phosphate  (cytosol)
   Genes: ECOLC_RS12575 or ECOLC_RS17275

7. Lysophospholipase L2 (acyltransferase, 2-acyl-glycerophosphoethanolamine, n-C12:0)
   2-Acyl-sn-glycero-3-phosphoethanolamine (n-C12:0) + Phosphatidylglycerol (didodecanoyl, n-C12:0) -> Acyl phosphatidylglycerol (n-C12:0) + Sn-Glycero-3-phosphoethanolamine  (cytosol)
   Genes: ECOLC_RS22560

8. Glycerophosphodiester phosphodiesterase (Glycerophosphoethanolamine), EC 3.1.4.46, 3.1.4.2
   Sn-Glycero-3-phosphoethanolamine + H2O -> Ethanolamine + Glycerol 3-phosphate + H+  (cytosol)
   Genes: ECOLC_RS01425

9. Acyl-phosphate:glycerol-3-phosphate acyltransferase (C14:0)
   Glycerol 3-phosphate + Tetradecanoyl-phosphate (n-C14:0) -> 1-tetradecanoyl-sn-glycerol 3-phosphate + H+ + Phosphate  (cytosol)
   Genes: ECOLC_RS03390

10. 1-tetradecanoyl-sn-glycerol 3-phosphate O-acyltransferase (n-C14:0), EC 2.3.1.51
   1-tetradecanoyl-sn-glycerol 3-phosphate + Myristoyl-ACP (n-C14:0ACP) -> Acyl carrier protein + 1,2-ditetradecanoyl-sn-glycerol 3-phosphate  (cytosol)
   Genes: ECOLC_RS03605

11. CDP-diacylglycerol synthetase (n-C14:0), EC 2.7.7.41
   CTP + H+ + 1,2-ditetradecanoyl-sn-glycerol 3-phosphate -> CDP-1,2-ditetradecanoylglycerol + Diphosphate  (cytosol)
   Genes: ECOLC_RS18730

12. Phosphatidylglycerol synthase (n-C14:0)
   CDP-1,2-ditetradecanoylglycerol + Glycerol 3-phosphate -> CMP + H+ + Phosphatidylglycerophosphate (ditetradecanoyl, n-C14:0)  (cytosol)
   Genes: ECOLC_RS09260

13. Phosphatidylglycerol phosphate phosphatase (n-C14:0)
   H2O + Phosphatidylglycerophosphate (ditetradecanoyl, n-C14:0) -> Phosphatidylglycerol (ditetradecanoyl, n-C14:0) + Phosphate  (cytosol)
   Genes: ECOLC_RS12575 or ECOLC_RS17275

14. Lysophospholipase L2 (acyltransferase, 2-acyl-glycerophosphoethanolamine, n-C14:0)
   2-Acyl-sn-glycero-3-phosphoethanolamine (n-C14:0) + Phosphatidylglycerol (ditetradecanoyl, n-C14:0) -> Acyl phosphatidylglycerol (n-C14:0) + Sn-Glycero-3-phosphoethanolamine  (cytosol)
   Genes: ECOLC_RS22560

15. Lysophospholipase L2 (acyltransferase, 2-acyl-glycerophosphoglycerol, n-C14:0)
   2-Acyl-sn-glycero-3-phosphoglycerol (n-C14:0) + Phosphatidylglycerol (ditetradecanoyl, n-C14:0) -> Acyl phosphatidylglycerol (n-C14:0) + Glycerophosphoglycerol  (cytosol)
   Genes: ECOLC_RS22560

16. Glycerophosphodiester phosphodiesterase (Glycerophosphoglycerol), EC 3.1.4.46
   Glycerophosphoglycerol + H2O -> Glycerol 3-phosphate + Glycerol + H+  (cytosol)
   Genes: ECOLC_RS01425

17. Acyl-phosphate:glycerol-3-phosphate acyltransferase (C14:1)
   Glycerol 3-phosphate + Tetradecanoyl-phosphate (n-C14:1) -> 1-tetradec-7-enoyl-sn-glycerol 3-phosphate + H+ + Phosphate  (cytosol)
   Genes: ECOLC_RS03390

18. 1-tetradec-7-enoyl-sn-glycerol 3-phosphate O-acyltransferase (n-C14:1), EC 2.3.1.51
   1-tetradec-7-enoyl-sn-glycerol 3-phosphate + Cis-tetradec-7-enoyl-[acyl-carrier protein] (n-C14:1) -> Acyl carrier protein + 1,2-ditetradec-7-enoyl-sn-glycerol 3-phosphate  (cytosol)
   Genes: ECOLC_RS03605

19. CDP-diacylglycerol synthetase (n-C14:1), EC 2.7.7.41
   CTP + H+ + 1,2-ditetradec-7-enoyl-sn-glycerol 3-phosphate -> CDP-1,2-ditetradec-7-enoylglycerol + Diphosphate  (cytosol)
   Genes: ECOLC_RS18730

20. Phosphatidylglycerol synthase (n-C14:1)
   CDP-1,2-ditetradec-7-enoylglycerol + Glycerol 3-phosphate -> CMP + H+ + Phosphatidylglycerophosphate (ditetradec-7-enoyl, n-C14:1)  (cytosol)
   Genes: ECOLC_RS09260

21. Phosphatidylglycerol phosphate phosphatase (n-C14:1)
   H2O + Phosphatidylglycerophosphate (ditetradec-7-enoyl, n-C14:1) -> Phosphatidylglycerol (ditetradec-7-enoyl, n-C14:1) + Phosphate  (cytosol)
   Genes: ECOLC_RS12575 or ECOLC_RS17275

22. Lysophospholipase L2 (acyltransferase, 2-acyl-glycerophosphoethanolamine, n-C14:1)
   2-Acyl-sn-glycero-3-phosphoethanolamine (n-C14:1) + Phosphatidylglycerol (ditetradec-7-enoyl, n-C14:1) -> Acyl phosphatidylglycerol (n-C14:1) + Sn-Glycero-3-phosphoethanolamine  (cytosol)
   Genes: ECOLC_RS22560

23. Lysophospholipase L2 (acyltransferase, 2-acyl-glycerophosphoglycerol, n-C14:1)
   2-Acyl-sn-glycero-3-phosphoglycerol (n-C14:1) + Phosphatidylglycerol (ditetradec-7-enoyl, n-C14:1) -> Acyl phosphatidylglycerol (n-C14:1) + Glycerophosphoglycerol  (cytosol)
   Genes: ECOLC_RS22560

24. Phosphatidylserine syntase (n-C14:1)
   CDP-1,2-ditetradec-7-enoylglycerol + L-Serine -> CMP + H+ + Phosphatidylserine (ditetradec-7-enoyl, n-C14:1)  (cytosol)
   Genes: pssA [ECOLC_RS05865]

25. Phosphatidylserine decarboxylase (n-C14:1)
   H+ + Phosphatidylserine (ditetradec-7-enoyl, n-C14:1) -> CO2 + Phosphatidylethanolamine (ditetradec-7-enoyl, n-C14:1)  (cytosol)
   Genes: ECOLC_RS20710

26. CDP-Diacylglycerol pyrophostatase (n-C14:1), EC 3.6.1.26
   CDP-1,2-ditetradec-7-enoylglycerol + H2O -> CMP + 2 H+ + 1,2-ditetradec-7-enoyl-sn-glycerol 3-phosphate  (cytosol)
   Genes: ECOLC_RS22090

27. Phosphatidate phosphatase (n-C14:1)
   H2O + 1,2-ditetradec-7-enoyl-sn-glycerol 3-phosphate -> 1,2-Diacyl-sn-glycerol (ditetradec-7-enoyl, n-C14:1) + Phosphate  (cytosol)
   Genes: ECOLC_RS12575

28. Diacylglycerol kinase (n-C14:1)
   1,2-Diacyl-sn-glycerol (ditetradec-7-enoyl, n-C14:1) + ATP -> ADP + H+ + 1,2-ditetradec-7-enoyl-sn-glycerol 3-phosphate  (cytosol)
   Genes: ECOLC_RS21425

29. Acyl-phosphate:glycerol-3-phosphate acyltransferase (C16:0)
   Glycerol 3-phosphate + Hexadecanoyl-phosphate (n-C16:0) -> 1-hexadecanoyl-sn-glycerol 3-phosphate + H+ + Phosphate  (cytosol)
   Genes: ECOLC_RS03390

30. 1-hexadecanoyl-sn-glycerol 3-phosphate O-acyltransferase (n-C16:0), EC 2.3.1.51
   1-hexadecanoyl-sn-glycerol 3-phosphate + Palmitoyl-ACP (n-C16:0ACP) -> Acyl carrier protein + 1,2-dihexadecanoyl-sn-glycerol 3-phosphate  (cytosol)
   Genes: ECOLC_RS03605

31. CDP-diacylglycerol synthetase (n-C16:0), EC 2.7.7.41
   CTP + H+ + 1,2-dihexadecanoyl-sn-glycerol 3-phosphate -> CDP-1,2-dihexadecanoylglycerol + Diphosphate  (cytosol)
   Genes: ECOLC_RS18730

32. Phosphatidylglycerol synthase (n-C16:0), EC 2.7.8.5
   CDP-1,2-dihexadecanoylglycerol + Glycerol 3-phosphate -> CMP + H+ + Phosphatidylglycerophosphate (dihexadecanoyl, n-C16:0)  (cytosol)
   Genes: ECOLC_RS09260

33. Phosphatidylglycerol phosphate phosphatase (n-C16:0), EC 3.1.3.27
   H2O + Phosphatidylglycerophosphate (dihexadecanoyl, n-C16:0) -> Phosphatidylglycerol (dihexadecanoyl, n-C16:0) + Phosphate  (cytosol)
   Genes: ECOLC_RS17275 or ECOLC_RS12575

34. Lysophospholipase L2 (acyltransferase, 2-acyl-glycerophosphoethanolamine, n-C16:0)
   2-Acyl-sn-glycero-3-phosphoethanolamine (n-C16:0) + Phosphatidylglycerol (dihexadecanoyl, n-C16:0) -> Acyl phosphatidylglycerol (n-C16:0) + Sn-Glycero-3-phosphoethanolamine  (cytosol)
   Genes: ECOLC_RS22560

35. Lysophospholipase L2 (acyltransferase, 2-acyl-glycerophosphoglycerol, n-C16:0)
   2-Acyl-sn-glycero-3-phosphoglycerol (n-C16:0) + Phosphatidylglycerol (dihexadecanoyl, n-C16:0) -> Acyl phosphatidylglycerol (n-C16:0) + Glycerophosphoglycerol  (cytosol)
   Genes: ECOLC_RS22560

36. Phosphatidylserine syntase (n-C16:0), EC 2.7.8.8
   CDP-1,2-dihexadecanoylglycerol + L-Serine -> CMP + H+ + Phosphatidylserine (dihexadecanoyl, n-C16:0)  (cytosol)
   Genes: pssA [ECOLC_RS05865]

37. Phosphatidylserine decarboxylase (n-C16:0), EC 4.1.1.65
   H+ + Phosphatidylserine (dihexadecanoyl, n-C16:0) -> CO2 + Phosphatidylethanolamine (dihexadecanoyl, n-C16:0)  (cytosol)
   Genes: ECOLC_RS20710

38. CDP-Diacylglycerol pyrophostatase (n-C16:0), EC 3.6.1.26
   CDP-1,2-dihexadecanoylglycerol + H2O -> CMP + 2 H+ + 1,2-dihexadecanoyl-sn-glycerol 3-phosphate  (cytosol)
   Genes: ECOLC_RS22090

39. Phosphatidate phosphatase (n-C16:0), EC 3.1.3.4
   H2O + 1,2-dihexadecanoyl-sn-glycerol 3-phosphate -> 1,2-Diacyl-sn-glycerol (dihexadecanoyl, n-C16:0) + Phosphate  (cytosol)
   Genes: ECOLC_RS12575

40. Diacylglycerol kinase (n-C16:0), EC 2.7.1.107
   1,2-Diacyl-sn-glycerol (dihexadecanoyl, n-C16:0) + ATP -> ADP + H+ + 1,2-dihexadecanoyl-sn-glycerol 3-phosphate  (cytosol)
   Genes: ECOLC_RS21425

41. Acyl-phosphate:glycerol-3-phosphate acyltransferase (C16:1)
   Glycerol 3-phosphate + Hexadecanoyl-phosphate (n-C16:1) -> 1-hexadec-9-enoyl-sn-glycerol 3-phosphate + H+ + Phosphate  (cytosol)
   Genes: ECOLC_RS03390

42. 1-hexadec-7-enoyl-sn-glycerol 3-phosphate O-acyltransferase (n-C16:1), EC 2.3.1.51
   1-hexadec-9-enoyl-sn-glycerol 3-phosphate + Cis-hexadec-9-enoyl-[acyl-carrier protein] (n-C16:1) -> Acyl carrier protein + 1,2-dihexadec-9-enoyl-sn-glycerol 3-phosphate  (cytosol)
   Genes: ECOLC_RS03605

43. CDP-diacylglycerol synthetase (n-C16:1), EC 2.7.7.41
   CTP + H+ + 1,2-dihexadec-9-enoyl-sn-glycerol 3-phosphate -> CDP-1,2-dihexadec-9-enoylglycerol + Diphosphate  (cytosol)
   Genes: ECOLC_RS18730

44. Phosphatidylglycerol synthase (n-C16:1), EC 2.7.8.5
   CDP-1,2-dihexadec-9-enoylglycerol + Glycerol 3-phosphate -> CMP + H+ + Phosphatidylglycerophosphate (dihexadec-9-enoyl, n-C16:1)  (cytosol)
   Genes: ECOLC_RS09260

45. Phosphatidylglycerol phosphate phosphatase (n-C16:1), EC 3.1.3.27
   H2O + Phosphatidylglycerophosphate (dihexadec-9-enoyl, n-C16:1) -> Phosphatidylglycerol (dihexadec-9-enoyl, n-C16:1) + Phosphate  (cytosol)
   Genes: ECOLC_RS12575 or ECOLC_RS17275

46. Cyclopropane fatty acid synthase (Phosphatidylglycerol, n-C16:0), EC 2.1.1.79
   2 S-Adenosyl-L-methionine + Phosphatidylglycerol (dihexadec-9-enoyl, n-C16:1) -> 2 S-Adenosyl-L-homocysteine + Cyclopropane phosphatidylglycerol (dihexadec-9,10-cyclo-anoyl, n-C16:0 cyclo) + 2 H+  (cytosol)
   Genes: ECOLC_RS10580

47. Lysophospholipase L2 (acyltransferase, 2-acyl-glycerophosphoethanolamine, n-C16:1)
   2-Acyl-sn-glycero-3-phosphoethanolamine (n-C16:1) + Phosphatidylglycerol (dihexadec-9-enoyl, n-C16:1) -> Acyl phosphatidylglycerol (n-C16:1) + Sn-Glycero-3-phosphoethanolamine  (cytosol)
   Genes: ECOLC_RS22560

48. Lysophospholipase L2 (acyltransferase, 2-acyl-glycerophosphoglycerol, n-C16:1)
   2-Acyl-sn-glycero-3-phosphoglycerol (n-C16:1) + Phosphatidylglycerol (dihexadec-9-enoyl, n-C16:1) -> Acyl phosphatidylglycerol (n-C16:1) + Glycerophosphoglycerol  (cytosol)
   Genes: ECOLC_RS22560

49. Phosphatidylserine syntase (n-C16:1), EC 2.7.8.8
   CDP-1,2-dihexadec-9-enoylglycerol + L-Serine -> CMP + H+ + Phosphatidylserine (dihexadec-9-enoyl, n-C16:1)  (cytosol)
   Genes: pssA [ECOLC_RS05865]

50. Phosphatidylserine decarboxylase (n-C16:1), EC 4.1.1.65
   H+ + Phosphatidylserine (dihexadec-9-enoyl, n-C16:1) -> CO2 + Phosphatidylethanolamine (dihexadec-9enoyl, n-C16:1)  (cytosol)
   Genes: ECOLC_RS20710

51. Cyclopropane fatty acid synthase (Phosphatidylethanolamine, n-C16:0), EC 2.1.1.79
   2 S-Adenosyl-L-methionine + Phosphatidylethanolamine (dihexadec-9enoyl, n-C16:1) -> 2 S-Adenosyl-L-homocysteine + Cyclopropane phosphatidylethanolamine (dihexadec-9,10-cyclo-anoyl, n-C16:0 cyclo) + 2 H+  (cytosol)
   Genes: ECOLC_RS10580

52. CDP-Diacylglycerol pyrophostatase (n-C16:1), EC 3.6.1.26
   CDP-1,2-dihexadec-9-enoylglycerol + H2O -> CMP + 2 H+ + 1,2-dihexadec-9-enoyl-sn-glycerol 3-phosphate  (cytosol)
   Genes: ECOLC_RS22090

53. Phosphatidate phosphatase (n-C16:1)
   H2O + 1,2-dihexadec-9-enoyl-sn-glycerol 3-phosphate -> 1,2-Diacyl-sn-glycerol (dihexadec-9-enoyl, n-C16:1) + Phosphate  (cytosol)
   Genes: ECOLC_RS12575

54. Diacylglycerol kinase (n-C16:1)
   1,2-Diacyl-sn-glycerol (dihexadec-9-enoyl, n-C16:1) + ATP -> ADP + H+ + 1,2-dihexadec-9-enoyl-sn-glycerol 3-phosphate  (cytosol)
   Genes: ECOLC_RS21425

55. Acyl-phosphate:glycerol-3-phosphate acyltransferase (C18:0)
   Glycerol 3-phosphate + Octadecanoyl-phosphate (n-C18:0) -> 1-octadecanoyl-sn-glycerol 3-phosphate + H+ + Phosphate  (cytosol)
   Genes: ECOLC_RS03390

56. 1-octadecanoyl-sn-glycerol 3-phosphate O-acyltransferase (n-C18:0), EC 2.3.1.51
   1-octadecanoyl-sn-glycerol 3-phosphate + Octadecanoyl-ACP (n-C18:0ACP) -> Acyl carrier protein + 1,2-dioctadecanoyl-sn-glycerol 3-phosphate  (cytosol)
   Genes: ECOLC_RS03605

57. CDP-diacylglycerol synthetase (n-C18:0), EC 2.7.7.41
   CTP + H+ + 1,2-dioctadecanoyl-sn-glycerol 3-phosphate -> CDP-1,2-dioctadecanoylglycerol + Diphosphate  (cytosol)
   Genes: ECOLC_RS18730

58. CDP-Diacylglycerol pyrophostatase (n-C18:0), EC 3.6.1.26
   CDP-1,2-dioctadecanoylglycerol + H2O -> CMP + 2 H+ + 1,2-dioctadecanoyl-sn-glycerol 3-phosphate  (cytosol)
   Genes: ECOLC_RS22090

59. Phosphatidate phosphatase (n-C18:0)
   H2O + 1,2-dioctadecanoyl-sn-glycerol 3-phosphate -> 1,2-Diacyl-sn-glycerol (dioctadecanoyl, n-C18:0) + Phosphate  (cytosol)
   Genes: ECOLC_RS12575

60. Diacylglycerol kinase (n-C18:0)
   1,2-Diacyl-sn-glycerol (dioctadecanoyl, n-C18:0) + ATP -> ADP + H+ + 1,2-dioctadecanoyl-sn-glycerol 3-phosphate  (cytosol)
   Genes: ECOLC_RS21425

61. Phosphatidylglycerol synthase (n-C18:0), EC 2.7.8.5
   CDP-1,2-dioctadecanoylglycerol + Glycerol 3-phosphate -> CMP + H+ + Phosphatidylglycerophosphate (dioctadecanoyl, n-C18:0)  (cytosol)
   Genes: ECOLC_RS09260

62. Phosphatidylglycerol phosphate phosphatase (n-C18:0), EC 3.1.3.27
   H2O + Phosphatidylglycerophosphate (dioctadecanoyl, n-C18:0) -> Phosphatidylglycerol (dioctadecanoyl, n-C18:0) + Phosphate  (cytosol)
   Genes: ECOLC_RS17275 or ECOLC_RS12575

63. Lysophospholipase L2 (acyltransferase, 2-acyl-glycerophosphoethanolamine, n-C18:0)
   2-Acyl-sn-glycero-3-phosphoethanolamine (n-C18:0) + Phosphatidylglycerol (dioctadecanoyl, n-C18:0) -> Acyl phosphatidylglycerol (n-C18:0) + Sn-Glycero-3-phosphoethanolamine  (cytosol)
   Genes: ECOLC_RS22560

64. Lysophospholipase L2 (acyltransferase, 2-acyl-glycerophosphoglycerol, n-C18:0)
   2-Acyl-sn-glycero-3-phosphoglycerol (n-C18:0) + Phosphatidylglycerol (dioctadecanoyl, n-C18:0) -> Acyl phosphatidylglycerol (n-C18:0) + Glycerophosphoglycerol  (cytosol)
   Genes: ECOLC_RS22560

65. Phosphatidylserine syntase (n-C18:0), EC 2.7.8.8
   CDP-1,2-dioctadecanoylglycerol + L-Serine -> CMP + H+ + Phosphatidylserine (dioctadecanoyl, n-C18:0)  (cytosol)
   Genes: pssA [ECOLC_RS05865]

66. Phosphatidylserine decarboxylase (n-C18:0), EC 4.1.1.65
   H+ + Phosphatidylserine (dioctadecanoyl, n-C18:0) -> CO2 + Phosphatidylethanolamine (dioctadecanoyl, n-C18:0)  (cytosol)
   Genes: ECOLC_RS20710

67. Acyl-phosphate:glycerol-3-phosphate acyltransferase (C18:1)
   Glycerol 3-phosphate + Octadecanoyl-phosphate (n-C18:1) -> 1-octadec-11-enoyl-sn-glycerol 3-phosphate + H+ + Phosphate  (cytosol)
   Genes: ECOLC_RS03390

68. 1-octadec-7-enoyl-sn-glycerol 3-phosphate O-acyltransferase (n-C18:1), EC 2.3.1.51
   1-octadec-11-enoyl-sn-glycerol 3-phosphate + Cis-octadec-11-enoyl-[acyl-carrier protein] (n-C18:1) -> Acyl carrier protein + 1,2-dioctadec-11-enoyl-sn-glycerol 3-phosphate  (cytosol)
   Genes: ECOLC_RS03605

69. CDP-diacylglycerol synthetase (n-C18:1), EC 2.7.7.41
   CTP + H+ + 1,2-dioctadec-11-enoyl-sn-glycerol 3-phosphate -> CDP-1,2-dioctadec-11-enoylglycerol + Diphosphate  (cytosol)
   Genes: ECOLC_RS18730

70. CDP-Diacylglycerol pyrophostatase (n-C18:1), EC 3.6.1.26
   CDP-1,2-dioctadec-11-enoylglycerol + H2O -> CMP + 2 H+ + 1,2-dioctadec-11-enoyl-sn-glycerol 3-phosphate  (cytosol)
   Genes: ECOLC_RS22090

71. Phosphatidate phosphatase (n-C18:1)
   H2O + 1,2-dioctadec-11-enoyl-sn-glycerol 3-phosphate -> 1,2-Diacyl-sn-glycerol (dioctadec-11-enoyl, n-C18:1) + Phosphate  (cytosol)
   Genes: ECOLC_RS12575

72. Diacylglycerol kinase (n-C18:1)
   1,2-Diacyl-sn-glycerol (dioctadec-11-enoyl, n-C18:1) + ATP -> ADP + H+ + 1,2-dioctadec-11-enoyl-sn-glycerol 3-phosphate  (cytosol)
   Genes: ECOLC_RS21425

73. Phosphatidylglycerol synthase (n-C18:1), EC 2.7.8.5
   CDP-1,2-dioctadec-11-enoylglycerol + Glycerol 3-phosphate -> CMP + H+ + Phosphatidylglycerophosphate (dioctadec-11-enoyl, n-C18:1)  (cytosol)
   Genes: ECOLC_RS09260

74. Phosphatidylglycerol phosphate phosphatase (n-C18:1), EC 3.1.3.27
   H2O + Phosphatidylglycerophosphate (dioctadec-11-enoyl, n-C18:1) -> Phosphatidylglycerol (dioctadec-11-enoyl, n-C18:1) + Phosphate  (cytosol)
   Genes: ECOLC_RS12575 or ECOLC_RS17275

75. Cyclopropane fatty acid synthase (Phosphatidylglycerol, n-C18:0), EC 2.1.1.79
   2 S-Adenosyl-L-methionine + Phosphatidylglycerol (dioctadec-11-enoyl, n-C18:1) -> 2 S-Adenosyl-L-homocysteine + Cyclopropane phosphatidylglycerol (dioctadec-11,12-cyclo-anoyl, n-C18:0 cyclo) + 2 H+  (cytosol)
   Genes: ECOLC_RS10580

76. Lysophospholipase L2 (acyltransferase, 2-acyl-glycerophosphoethanolamine, n-C18:1)
   2-Acyl-sn-glycero-3-phosphoethanolamine (n-C18:1) + Phosphatidylglycerol (dioctadec-11-enoyl, n-C18:1) -> Acyl phosphatidylglycerol (n-C18:1) + Sn-Glycero-3-phosphoethanolamine  (cytosol)
   Genes: ECOLC_RS22560

77. Lysophospholipase L2 (acyltransferase, 2-acyl-glycerophosphoglycerol, n-C18:1)
   2-Acyl-sn-glycero-3-phosphoglycerol (n-C18:1) + Phosphatidylglycerol (dioctadec-11-enoyl, n-C18:1) -> Acyl phosphatidylglycerol (n-C18:1) + Glycerophosphoglycerol  (cytosol)
   Genes: ECOLC_RS22560

78. Phosphatidylserine syntase (n-C18:1), EC 2.7.8.8
   CDP-1,2-dioctadec-11-enoylglycerol + L-Serine -> CMP + H+ + Phosphatidylserine (dioctadec-11-enoyl, n-C18:1)  (cytosol)
   Genes: pssA [ECOLC_RS05865]

79. Phosphatidylserine decarboxylase (n-C18:1), EC 4.1.1.65
   H+ + Phosphatidylserine (dioctadec-11-enoyl, n-C18:1) -> CO2 + Phosphatidylethanolamine (dioctadec-11-enoyl, n-C18:1)  (cytosol)
   Genes: ECOLC_RS20710

80. Cyclopropane fatty acid synthase (Phosphatidylethanolamine, n-C18:0), EC 2.1.1.79
   2 S-Adenosyl-L-methionine + Phosphatidylethanolamine (dioctadec-11-enoyl, n-C18:1) -> 2 S-Adenosyl-L-homocysteine + Cyclopropane phosphatidylethanolamine (dioctadec-11,12-cyclo-anoyl, n-C18:0 cyclo) + 2 H+  (cytosol)
   Genes: ECOLC_RS10580

81. Glycerol-3-phosphate acyltransferase (C12:0), EC 2.3.1.15
   Dodecanoyl-ACP (n-C12:0ACP) + Glycerol 3-phosphate -> 1-dodecanoyl-sn-glycerol 3-phosphate + Acyl carrier protein  (cytosol)
   Genes: ECOLC_RS13450 and ECOLC_RS21430

82. Glycerol-3-phosphate acyltransferase (C14:0), EC 2.3.1.15
   Glycerol 3-phosphate + Myristoyl-ACP (n-C14:0ACP) -> 1-tetradecanoyl-sn-glycerol 3-phosphate + Acyl carrier protein  (cytosol)
   Genes: ECOLC_RS13450 and ECOLC_RS21430

83. Glycerol-3-phosphate acyltransferase (C14:1), EC 2.3.1.15
   Glycerol 3-phosphate + Cis-tetradec-7-enoyl-[acyl-carrier protein] (n-C14:1) -> 1-tetradec-7-enoyl-sn-glycerol 3-phosphate + Acyl carrier protein  (cytosol)
   Genes: ECOLC_RS13450 and ECOLC_RS21430

84. Glycerol-3-phosphate acyltransferase (C16:0), EC 2.3.1.15
   Glycerol 3-phosphate + Palmitoyl-ACP (n-C16:0ACP) -> 1-hexadecanoyl-sn-glycerol 3-phosphate + Acyl carrier protein  (cytosol)
   Genes: ECOLC_RS13450 and ECOLC_RS21430

85. Glycerol-3-phosphate acyltransferase (C16:1), EC 2.3.1.15
   Glycerol 3-phosphate + Cis-hexadec-9-enoyl-[acyl-carrier protein] (n-C16:1) -> 1-hexadec-9-enoyl-sn-glycerol 3-phosphate + Acyl carrier protein  (cytosol)
   Genes: ECOLC_RS13450 and ECOLC_RS21430

86. Glycerol-3-phosphate acyltransferase (C18:0), EC 2.3.1.15
   Glycerol 3-phosphate + Octadecanoyl-ACP (n-C18:0ACP) -> 1-octadecanoyl-sn-glycerol 3-phosphate + Acyl carrier protein  (cytosol)
   Genes: ECOLC_RS13450 and ECOLC_RS21430

87. Glycerol-3-phosphate acyltransferase (C18:1), EC 2.3.1.15
   Glycerol 3-phosphate + Cis-octadec-11-enoyl-[acyl-carrier protein] (n-C18:1) -> 1-octadec-11-enoyl-sn-glycerol 3-phosphate + Acyl carrier protein  (cytosol)
   Genes: ECOLC_RS13450 and ECOLC_RS21430

88. Phosphatidylserine syntase (n-C14:0)
   CDP-1,2-ditetradecanoylglycerol + L-Serine -> CMP + H+ + Phosphatidylserine (ditetradecanoyl, n-C14:0)  (cytosol)
   Genes: pssA [ECOLC_RS05865]

89. Phosphatidylserine decarboxylase (n-C14:0)
   H+ + Phosphatidylserine (ditetradecanoyl, n-C14:0) -> CO2 + Phosphatidylethanolamine (ditetradecanoyl, n-C14:0)  (cytosol)
   Genes: ECOLC_RS20710

90. CDP-Diacylglycerol pyrophostatase (n-C14:0), EC 3.6.1.26
   CDP-1,2-ditetradecanoylglycerol + H2O -> CMP + 2 H+ + 1,2-ditetradecanoyl-sn-glycerol 3-phosphate  (cytosol)
   Genes: ECOLC_RS22090

91. Phosphatidate phosphatase (n-C14:0)
   H2O + 1,2-ditetradecanoyl-sn-glycerol 3-phosphate -> 1,2-Diacyl-sn-glycerol (ditetradecanoyl, n-C14:0) + Phosphate  (cytosol)
   Genes: ECOLC_RS12575

92. Diacylglycerol kinase (n-C14:0)
   1,2-Diacyl-sn-glycerol (ditetradecanoyl, n-C14:0) + ATP -> ADP + H+ + 1,2-ditetradecanoyl-sn-glycerol 3-phosphate  (cytosol)
   Genes: ECOLC_RS21425

93. Lysophospholipase L2 (acyltransferase, 2-acyl-glycerophosphoglycerol, n-C12:0)
   2-Acyl-sn-glycero-3-phosphoglycerol (n-C12:0) + Phosphatidylglycerol (didodecanoyl, n-C12:0) -> Acyl phosphatidylglycerol (n-C12:0) + Glycerophosphoglycerol  (cytosol)
   Genes: ECOLC_RS22560

94. Phosphatidylserine syntase (n-C12:0), EC 2.7.8.8
   CDP-1,2-didodecanoylglycerol + L-Serine -> CMP + H+ + Phosphatidylserine (didodecanoyl, n-C12:0)  (cytosol)
   Genes: pssA [ECOLC_RS05865]

95. Phosphatidylserine decarboxylase (n-C12:0), EC 4.1.1.65
   H+ + Phosphatidylserine (didodecanoyl, n-C12:0) -> CO2 + Phosphatidylethanolamine (didodecanoyl, n-C12:0)  (cytosol)
   Genes: ECOLC_RS20710

96. CDP-Diacylglycerol pyrophostatase (n-C12:0), EC 3.6.1.26
   CDP-1,2-didodecanoylglycerol + H2O -> CMP + 2 H+ + 1,2-didodecanoyl-sn-glycerol 3-phosphate  (cytosol)
   Genes: ECOLC_RS22090

97. Phosphatidate phosphatase (n-C12:0)
   H2O + 1,2-didodecanoyl-sn-glycerol 3-phosphate -> 1,2-Diacyl-sn-glycerol (didodecanoyl, n-C12:0) + Phosphate  (cytosol)
   Genes: ECOLC_RS12575

98. Diacylglycerol kinase (n-C12:0)
   1,2-Diacyl-sn-glycerol (didodecanoyl, n-C12:0) + ATP -> ADP + H+ + 1,2-didodecanoyl-sn-glycerol 3-phosphate  (cytosol)
   Genes: ECOLC_RS21425

99. Acylphosphatase (C12:0)
   Dodecanoly-phosphate (n-C12:0) + H2O -> Dodecanoate (n-C12:0) + 2 H+ + Phosphate  (cytosol)
   Genes: ECOLC_RS14125

100. 2-acyl-glycerophospho-ethanolamine acyltransferase (n-C12:0)
   2-Acyl-sn-glycero-3-phosphoethanolamine (n-C12:0) + ATP + Dodecanoate (n-C12:0) -> AMP + Phosphatidylethanolamine (didodecanoyl, n-C12:0) + Diphosphate  (cytosol)
   Genes: ECOLC_RS04690

101. 2-acyl-glycerophospho-glycerol acyltransferase (n-C12:0)
   2-Acyl-sn-glycero-3-phosphoglycerol (n-C12:0) + ATP + Dodecanoate (n-C12:0) -> AMP + Phosphatidylglycerol (didodecanoyl, n-C12:0) + Diphosphate  (cytosol)
   Genes: ECOLC_RS04690

102. Acyl-(acyl carrier protein):phosphate acyltransferase (C14:0)
   H+ + Myristoyl-ACP (n-C14:0ACP) + Phosphate -> Acyl carrier protein + Tetradecanoyl-phosphate (n-C14:0)  (cytosol)
   Genes: ECOLC_RS13450 and ECOLC_RS13470

103. Acylphosphatase (C14:0)
   H2O + Tetradecanoyl-phosphate (n-C14:0) -> 2 H+ + Phosphate + Tetradecanoate (n-C14:0)  (cytosol)
   Genes: ECOLC_RS14125

104. 2-acyl-glycerophospho-ethanolamine acyltransferase (n-C14:0)
   2-Acyl-sn-glycero-3-phosphoethanolamine (n-C14:0) + ATP + Tetradecanoate (n-C14:0) -> AMP + Phosphatidylethanolamine (ditetradecanoyl, n-C14:0) + Diphosphate  (cytosol)
   Genes: ECOLC_RS04690

105. 2-acyl-glycerophospho-glycerol acyltransferase (n-C14:0)
   2-Acyl-sn-glycero-3-phosphoglycerol (n-C14:0) + ATP + Tetradecanoate (n-C14:0) -> AMP + Phosphatidylglycerol (ditetradecanoyl, n-C14:0) + Diphosphate  (cytosol)
   Genes: ECOLC_RS04690

106. Acyl-(acyl carrier protein):phosphate acyltransferase (C14:1)
   H+ + Phosphate + Cis-tetradec-7-enoyl-[acyl-carrier protein] (n-C14:1) -> Acyl carrier protein + Tetradecanoyl-phosphate (n-C14:1)  (cytosol)
   Genes: ECOLC_RS13450 and ECOLC_RS13470

107. Acylphosphatase (C14:1)
   H2O + Tetradecanoyl-phosphate (n-C14:1) -> 2 H+ + Phosphate + Tetradecenoate (n-C14:1)  (cytosol)
   Genes: ECOLC_RS14125

108. 2-acyl-glycerophospho-ethanolamine acyltransferase (n-C14:1)
   2-Acyl-sn-glycero-3-phosphoethanolamine (n-C14:1) + ATP + Tetradecenoate (n-C14:1) -> AMP + Phosphatidylethanolamine (ditetradec-7-enoyl, n-C14:1) + Diphosphate  (cytosol)
   Genes: ECOLC_RS04690

109. 2-acyl-glycerophospho-glycerol acyltransferase (n-C14:1)
   2-Acyl-sn-glycero-3-phosphoglycerol (n-C14:1) + ATP + Tetradecenoate (n-C14:1) -> AMP + Phosphatidylglycerol (ditetradec-7-enoyl, n-C14:1) + Diphosphate  (cytosol)
   Genes: ECOLC_RS04690

110. Acyl-(acyl carrier protein):phosphate acyltransferase (C16:0)
   H+ + Palmitoyl-ACP (n-C16:0ACP) + Phosphate -> Acyl carrier protein + Hexadecanoyl-phosphate (n-C16:0)  (cytosol)
   Genes: ECOLC_RS13450 and ECOLC_RS13470

111. Acylphosphatase (C16:0)
   H2O + Hexadecanoyl-phosphate (n-C16:0) -> 2 H+ + Hexadecanoate (n-C16:0) + Phosphate  (cytosol)
   Genes: ECOLC_RS14125

112. 2-acyl-glycerophospho-ethanolamine acyltransferase (n-C16:0), EC 2.3.1.40
   2-Acyl-sn-glycero-3-phosphoethanolamine (n-C16:0) + ATP + Hexadecanoate (n-C16:0) -> AMP + Phosphatidylethanolamine (dihexadecanoyl, n-C16:0) + Diphosphate  (cytosol)
   Genes: ECOLC_RS04690

113. 2-acyl-glycerophospho-glycerol acyltransferase (n-C16:0)
   2-Acyl-sn-glycero-3-phosphoglycerol (n-C16:0) + ATP + Hexadecanoate (n-C16:0) -> AMP + Phosphatidylglycerol (dihexadecanoyl, n-C16:0) + Diphosphate  (cytosol)
   Genes: ECOLC_RS04690

114. Acyl-(acyl carrier protein):phosphate acyltransferase (C16:1)
   H+ + Cis-hexadec-9-enoyl-[acyl-carrier protein] (n-C16:1) + Phosphate -> Acyl carrier protein + Hexadecanoyl-phosphate (n-C16:1)  (cytosol)
   Genes: ECOLC_RS13450 and ECOLC_RS13470

115. Acylphosphatase (C16:1)
   H2O + Hexadecanoyl-phosphate (n-C16:1) -> 2 H+ + Hexadecenoate (n-C16:1) + Phosphate  (cytosol)
   Genes: ECOLC_RS14125

116. 2-acyl-glycerophospho-ethanolamine acyltransferase (n-C16:1)
   2-Acyl-sn-glycero-3-phosphoethanolamine (n-C16:1) + ATP + Hexadecenoate (n-C16:1) -> AMP + Phosphatidylethanolamine (dihexadec-9enoyl, n-C16:1) + Diphosphate  (cytosol)
   Genes: ECOLC_RS04690

117. 2-acyl-glycerophospho-glycerol acyltransferase (n-C16:1)
   2-Acyl-sn-glycero-3-phosphoglycerol (n-C16:1) + ATP + Hexadecenoate (n-C16:1) -> AMP + Phosphatidylglycerol (dihexadec-9-enoyl, n-C16:1) + Diphosphate  (cytosol)
   Genes: ECOLC_RS04690

118. Aldose reductase (acetol)
   Acetol cytosol + H+ + NADH -> (R)-Propane-1,2-diol + NAD+  (cytosol)
   Genes: gldA [ECOLC_RS21920]

119. Apolipoprotein N-acyltransferase (phosphatidylethanolamine, periplasm)
   Applipoprotein + Phosphatidylethanolamine (dihexadecanoyl, n-C16:0) -> 2-Acyl-sn-glycero-3-phosphoethanolamine (n-C16:0) + Lipoprotein  (periplasm)
   Genes: ECOLC_RS16095 and ECOLC_RS10500

120. Glycerophosphodiester phosphodiesterase (Glycerophosphocholine), EC 3.1.4.46, 3.1.4.2
   Sn-Glycero-3-phosphocholine + H2O -> Choline + Glycerol 3-phosphate + H+  (cytosol)
   Genes: ECOLC_RS01425

121. Glycerophosphodiester phosphodiesterase (Glycerophosphoserine), EC 3.1.4.46
   Glycerophosphoserine + H2O -> Glycerol 3-phosphate + H+ + L-Serine  (cytosol)
   Genes: ECOLC_RS01425

122. Glycerophosphodiester phosphodiesterase (Glycerophosphoinositol), EC 3.1.4.44
   Sn-Glycero-3-phospho-1-inositol + H2O -> Glycerol 3-phosphate + H+ + Myo-Inositol  (cytosol)
   Genes: ECOLC_RS01425

123. Glycerophosphodiester phosphodiesterase (Glycerophosphocholine), EC 3.1.4.46, 3.1.4.2
   Sn-Glycero-3-phosphocholine + H2O -> Choline + Glycerol 3-phosphate + H+  (periplasm)
   Genes: ECOLC_RS07560

124. Glycerophosphodiester phosphodiesterase (Glycerophosphoserine), EC 3.1.4.46
   Glycerophosphoserine + H2O -> Glycerol 3-phosphate + H+ + L-Serine  (periplasm)
   Genes: ECOLC_RS07560

125. Glycerophosphodiester phosphodiesterase (Glycerophosphoinositol), EC 3.1.4.44
   Sn-Glycero-3-phospho-1-inositol + H2O -> Glycerol 3-phosphate + H+ + Myo-Inositol  (periplasm)
   Genes: ECOLC_RS07560

Subsystem: Glycerophospholipid metabolism